PIWIL2: pathway-derived functional interactions
Reactome functional interaction network. Organism: Homo sapiens.

PIWIL2 is acted on by [activation] FKBP6, HSP90AA1.
PIWIL2 is acted on by [catalysis] HENMT1.
PIWIL2 is functionally linked, without direction, to [same complex, shared input] ASZ1, DDX4, MOV10L1, TDRD1, TDRD12.
PIWIL2 is functionally linked, without direction, to [shared input] MAEL, PIWIL4, TDRD9, TDRKH.